Relations of Homo sapiens QDPR in HumanCyc, through Pathway Commons
Pathway Commons derived these pairs by rule from the database's reactions. Any PMIDs belong to those reactions, and may not test the pair.

QDPR catalyses a step that follows the step catalysed by SPR [PMID 7317032, 8304110].
QDPR catalyses a step that precedes the step catalysed by PAH [PMID 3033643, 3298976, 8262916, 8889590, 9450897, 9642259 and 2 more]; TH [PMID 2575455, 3033643, 6127111, 8101641, 8262916, 10691773 and 1 more]; TPH1 [PMID 3033643, 7986090, 8262916, 10727395, 10872454, 12379098 and 1 more]; TPH2 [PMID 3033643, 8262916, 10727395, 10872454, 12379098, 12511643 and 1 more].
QDPR controls consumption of sapropterin [PMID 7317032].
QDPR controls production of (6R)-L-erythro-6,7-dihydrobiopterin [PMID 7317032].
QDPR is affected by cobalt(2+) [PMID 7317032]; dithionitrobenzoic acid [PMID 7317032]; mercury(2+) [PMID 7317032]; p-chloromercuribenzoic acid [PMID 7317032].